Relations of Homo sapiens PWAR1 in Comparative Toxicogenomics Database, through Pathway Commons

PWAR1 is affected by aflatoxin B1 [PMID 27153756]; valproic acid [PMID 29154799].